1,3,4-thiadiazole
Homo sapiens, Comparative Toxicogenomics Database, MeSH C058949

Effects on cell and tissue processes:
- 1,3,4-thiadiazole analog results in decreased cell population proliferation, in HeLa Cells (PMID 25993309)
- 1,3,4-thiadiazole analog results in decreased cell population proliferation, in MCF-7 Cells (PMID 25993309)
- 1,3,4-thiadiazole analog results in decreased cell population proliferation, in Epidermis, Cell Line, Tumor (PMID 25993309)
